Ddx51: innate immunity interactions
Curated in InnateDB. Organism: Mus musculus.

Complex of 291 interactors (physical association; G3bp1 rna, Mug1 rna, Sepsecs rna, Kif24 rna, Rtn3 rna, Tmem210 rna, Bpifb5 rna, Bcas1 rna, Mamld1 rna, 4933411K16Rik rna, Mfge8 rna, Tead3 rna, Cope rna, P4htm rna, Dnttip1 rna, Rab11fip2 rna, Dnajc10 rna, Src rna, Fbxo28 rna, Fstl4 rna, Mrpl15 rna, Zc3h10 rna, Mob3b rna, Mt4 rna, Bdkrb1 rna, Hmox1 rna, 6030452D12Rik rna, Ubr3 rna, Ikbke rna, Ctnna1 rna, Dcaf7 rna, Kndc1 rna, Camk1g rna, Dcaf5 rna, Hira rna, Ranbp2 rna, Kpnb1 rna, Mink1 rna, BC025446 rna, 1700019G17Rik rna, Ddx17 rna, Taar9 rna, Pgf rna, Mapk8ip2 rna, Rps2 rna, Slc25a4 rna, Chid1 rna, Slc25a1 rna, Pycrl rna, Tmprss3 rna, Gm6460 rna, Draxin rna, Tnxb rna, Fus rna, Rangap1 rna, Stk17b rna, Gtpbp6 rna, Fgfr4 rna, Miox rna, 2310061C15Rik rna, Tnrc6c rna, Nlrc5 rna, Epn1 rna, Dlst rna, Neu1 rna, Asb13 rna, Rere rna, Luc7l2 rna, Srsf1 rna, Ccnc rna, Ebf4 rna, Chd4 rna, Mknk2 rna, Hadh rna, Scarf2 rna, 2310036O22Rik rna, Acsf2 rna, Cxcr4 rna, Ddi2 rna, Mtch2 rna, Zfp692 rna, Ifngr2 rna, March6 rna, Rundc3a rna, Snhg3 rna, Kpna2 rna, Sox15 rna, BC005537 rna, Hdac10 rna, Pcsk7 rna, Npm3 rna, Pfkl rna, Gabarap rna, Serpina10 rna, Ddx51 rna, Sdk2 rna, Csnk1g2 rna, Pi4ka rna, Rnf115 rna, Sumo3 rna, Gnpat rna, Masp2 rna, Tbrg4 rna, Vamp2 rna, Sdf2l1 rna, Alg9 rna, Cth rna, Parvg rna, Tssk5 rna, Sh3rf1 rna, Zranb2 rna, Sec24c rna, Recql5 rna, Psmd6 rna, Parl rna, Rsl24d1 rna, Rnf5 rna, Mdn1 rna, Rab4b rna, Rexo1 rna, Thumpd3 rna, Atp13a2 rna, Pou2af1 rna, Timm23 rna, Chd3 rna, Tmbim6 rna, Ifrd2 rna, Srsf5 rna, Gnas rna, Smg5 rna, Hnrnpab rna, Mal rna, Pex19 rna, Srpr rna, Rnf4 rna, Olfr1163 rna, Traf2 rna, Bap1 rna, Aspa rna, Shisa5 rna, Acaca rna, Ddx50 rna, Olfr684 rna, Rbx1 rna, Coq6 rna, Dtnb rna, Eif4g1 rna, Morc2a rna, Opn5 rna, Anapc2 rna, Lrrc33 rna, Rabggtb rna, Pdia6 rna, Tcf3 rna, Glt8d1 rna, Wdr61 rna, Inhbb rna, Adnp2 rna, Ilf3 rna, Ubp1 rna, Ranbp3 rna, R3hdm1 rna, Mcm7 rna, Xrn2 rna, Hiat1 rna, Mcm4 rna, Pa2g4 rna, P2rx4 rna, Dand5 rna, Slc29a1 rna, Elovl1 rna, Ccna2 rna, Rbm38 rna, Dtymk rna, Appbp2 rna, ORF61 rna, Mef2d rna, Mkrn1 rna, Tkt rna, Ddx49 rna, Dgkz rna, Amy1 rna, Nat10 rna, Ankzf1 rna, Cabin1 rna, Ptp4a2 rna, Lactb2 rna, Pml rna, Imp3 rna, Polr2d rna, Bst2 rna, Emd rna, 2010204K13Rik rna, D4Wsu53e rna, Lrrc71 rna, Rcl1 rna, Arhgap23 rna, Ahcy rna, Bhlhe40 rna, Cyb5r1 rna, Bag3 rna, Ivns1abp rna, Lphn1 rna, Ak2 rna, Spcs3 rna, Tug1 rna, Nedd8 rna, B4galt1 rna, Pitpnm2 rna, 2410001C21Rik rna, Actc1 rna, Rasal1 rna, Rnf123 rna, TDPOZ1 rna, 1300001I01Rik rna, Xrcc6bp1 rna, Rer1 rna, Cyb5b rna, Pcnp rna, Stmn1 rna, Nup62 rna, Gna11 rna, Ncapd2 rna, Dpp7 rna, Vipas39 rna, Arfgap1 rna, Cd72 rna, Mll2 rna, Klhdc2 rna, Mll3 rna, Rmnd1 rna, 2810008D09Rik rna, Wdr77 rna, Slc35c2 rna, Tlk2 rna, Pdcd6 rna, Irf3 rna, Rgl2 rna, Rrnad1 rna, Clk1 rna, BC005624 rna, Zcchc17 rna, Fermt3 rna, Dync1li1 rna, Ing4 rna, Ace rna, Mettl22 rna, Tef rna, Dnaja3 rna, Pafah1b3 rna, Pdcd11 rna, Atp2a1 rna, Sall1 rna, Ctsa rna, Atg4d rna, Rbm6 rna, Slc25a12 rna, Psmb7 rna, Dctn2 rna, Ino80 rna, Chtop rna, Fbxl3 rna, Bmi1 rna, Csnk1d rna, Arl1 rna, Clcn4-2 rna, Tuba3a rna, Oxct1 rna, Trim25 rna, Tbc1d23 rna, Pnp rna, Mbtd1 rna, Trim11 rna, Akt3 rna, Kif1c rna, Prpsap1 rna, Smap2 rna, Larp1 rna, Olfr456 rna, Supt4h1 rna, Spata2 rna, Uhrf1bp1l rna, Sae1 rna). rna immunoprecipitation, B cell, spleen, PMID 23553835